STRCP1 (Homo sapiens): relations recorded in Comparative Toxicogenomics Database

STRCP1 is affected by sodium arsenite [PMID 34032870].